Pathway figure: PD-1 in T-cell activation, exhaustion, and effector function
Paper: PD-1 as a potential target in cancer therapy. David F McDermott, et al. Cancer Med. 2013 Oct;2(5):662-673. PMC3892798, F1
Text mining of the figure suggests these Homo sapiens genes: APC, CD80, CD86, CD28

Caption: PD-1 in T-cell activation, exhaustion, and effector function. (A) T cells are activated via (1) binding of MHC plus peptide on an APC to the TCR and then (2) binding of APC CD80/86 to T-cell CD28. In patients with cancer, tumor cells can also serve as APCs. Upon T-cell activation, PD-1 expression is induced. (B) In situations of chronic infection or persistent stimulation, PD-L1 signals through T-cell PD-1 to “turn off” T cells in order to minimize damage to healthy tissue. Tumor cells can upregulate PD-L1 in order to “turn off” T cells that might destroy them. (C) Blocking the PD-1/PD-L1 signaling pathway allows T cells to maintain their effector functions. In patients with cancer, activated tumor-specific T cells can kill tumor cells and secrete cytokines that activate/recruit other immune cells to participate in the antitumor response. APC, antigen-presenting cell; IFN-γ, interferon gamma; MHC, major histocompatibility complex; PD-1, programmed death-1; PD-L1, PD ligand 1; TCR, T-cell receptor.
